Curated model of A. baumannii AB0057 (BioModels MODEL2406250011): genome-scale metabolic model of Acinetobacter baumannii AB0057
This is the curated model of A. baumanniiAB0057 published by Leonidou et al., 2023.

The model has 1593 reactions, 1340 metabolites and 1018 genes. Metabolites by compartment: cytoplasm 1172, extracellular 168.

Subsystems (reactions, genes):
- Transport, extracellular: 191, 124
- Glycerophospholipid metabolism: 184, 23
- Exchange/demand reaction: 176, 107
- Fatty acid synthesis: 147, 30
- Nucleotide interconversion: 64, 37
- Cell wall biosynthesis: 45, 23
- Valine, leucine, and isoleucine metabolism: 36, 44
- Arginine and proline metabolism: 34, 45
- Folate metabolism: 31, 27
- Lipopolysaccharide biosynthesis: 30, 15
- Glycolysis/gluconeogenesis: 27, 35
- Citric acid cycle: 25, 27
- Methionine and cysteine metabolism: 25, 26
- Glycine, serine, alanine, and threonine metabolism: 22, 31
- NAD metabolism: 22, 19
- Ubiquinone and other terpenoid-quinone biosynthesis: 21, 15
- Histidine metabolism: 19, 29
- Phenylalanine metabolism: 19, 30
- Pyruvate metabolism: 18, 23
- Peptide metabolism: 18, 7
- Reactions with no subsystem: 18, 33
- Pentose phosphate pathway: 17, 16
- Purine catabolism: 16, 15
- Butanoate metabolism: 15, 29
- Biotin metabolism: 15, 13
- Vitamin B2 metabolism: 15, 16
- Terpenoid backbone biosynthesis: 15, 8
- Glyoxylate and dicarboxylate metabolism: 15, 20
- Tyrosine metabolism: 14, 21
- Vitamin B6 metabolism: 14, 12
- Tryptophan metabolism: 14, 18
- Propanoate metabolism: 13, 19
- Vitamin B12 metabolism: 13, 8
- Lysine metabolism: 12, 11
- Purine synthesis: 12, 12
- Benzoate degradation: 11, 16
- CoA synthesis: 11, 9
- Glutamate metabolism: 11, 12
- Thiamine metabolism: 11, 8
- Pyrimidine synthesis: 11, 18
- Pyrimidine catabolism: 11, 13
- Fatty acid oxidation: 10, 11
- Aminosugar metabolism: 10, 13
- Alanine and aspartate metabolism: 10, 19
- Sulfur metabolism: 9, 13
- Heme synthesis: 9, 9
- Pentose and glucuronate interconversions: 8, 12
- Glutathione metabolism: 7, 12
- Fructose and mannose metabolism: 7, 9
- Nitrogen metabolism: 7, 7
- beta-Alanine metabolism: 6, 11
- Urea cycle: 6, 7
- Unassigned: 6, 10
- Ascorbate and aldarate metabolism: 5, 4
- Cholesterol metabolism: 5, 4
- Naphthalene degradation: 4, 3
- Others: 4, 11
- Oxidative phosphorylation: 3, 5
- Galactose metabolism: 3, 7
- Tetrahydrobiopterin metabolism: 3, 3
- Nucleotide salvage pathway: 3, 2
- Inositol phosphate metabolism: 3, 1
- ROS detoxification: 3, 8
- Polycyclic aromatic hydrocarbon degradation: 2, 1
- Aminobenzoate degradation: 2, 2
- Biosynthesis of siderophore group nonribosomal peptides: 2, 2
- Methane metabolism: 2, 1
- Nucleotide sugar metabolism: 2, 1
- tRNA Charging: 2, 2
- Miscellaneous: 2, 6
- Vitamin A metabolism: 2, 5
- Bile acid synthesis: 2, 6
- Starch and sucrose metabolism: 2, 2
- Phosphonate and phosphinate metabolism: 1, 1
- Aminophosphonate metabolism: 1, 1
- CoA catabolism: 1, 1
- Selenoamino acid metabolism: 1, 1

Biomass reaction biomass263: 0.0030965 10-Formyltetrahydrofolate + 0.0030965 2-Demethylmenaquinone 8 + 0.0030965 5-Methyltetrahydrofolate + 0.0030965 acyl carrier protein + 0.025011 Peptidoglycan polymer (n subunits) + 0.0030965 Adenosylcobalamin + 0.42793 L-alanine + 0.0030965 S-Adenosyl-L-methionine + 0.2467 L-argininium(1+) + 0.20083 L-asparagine + 0.20083 L-aspartate(1-) + 40.1102 ATP + 0.0030965 calcium(2+) + 0.0030965 Chloride + 0.010648 cardiolipin (tetraoctadecanoyl, n-C18:0) + 0.010648 cardiolipin (14-methyl-hexadecanoyl, anteiso-C17) + 0.010648 cardiolipin (15-methyl-hexadecanoyl, iso-C17) + 0.0030965 Coenzyme A + 0.0030965 Co2+ + 0.025011 core oligosaccharide lipid A + 0.084104 CTP + 0.0030965 Cu2+ + 0.076146 L-cysteine + 0.019485 dATP + 0.01256 dCTP + 0.01256 dGTP + DNA replication + 0.019485 dTTP + 0.0030965 Flavin adenine dinucleotide oxidized + 0.0030965 Fe2+ + 0.0030965 Fe3+ + 0.21909 L-glutamine + 0.21909 L-glutamate(1-) + 0.50987 Glycine + 0.0030965 Reduced glutathione + 0.13541 GTP + 35.5403 Water + 0.079264 L-histidine + 0.2418 L-isoleucine + 0.0030965 potassium + 0.37539 L-leucine + 0.28544 L-lysinium(1+) + 0.1278 L-methionine + 0.0030965 magnesium + 0.0030965 Mn2+ + 0.0030965 Menaquinone 8 + 0.0030965 Nicotinamide adenine dinucleotide + 0.0030965 Nicotinamide adenine dinucleotide phosphate + 0.010648 phosphatidylethanolamine (dioctadecanoyl, n-C18:0) + 0.010648 Phosphatidylethanolamine (14-methyl-hexadecanoyl, anteiso-C17) + 0.010648 Phosphatidylethanolamine (15-methyl-hexadecanoyl, iso-C17) + 0.010648 Phosphatidylglycerol (dioctadecanoyl, n-C18:0) + 0.010648 Phosphatidylglycerol (14-methyl-hexadecanoyl, anteiso-C17) + 0.010648 Phosphatidylglycerol (15-methyl-hexadecanoyl, iso-C17) + 0.15452 L-phenylalanine + 0.0030965 Protoheme + 0.18435 L-proline + Protein biosynthesis + 0.0030965 Putrescine + 0.0030965 Pyridoxal 5-phosphate + 0.0030965 Ubiquinone-8 + 0.0030965 Riboflavin + RNA transcription + 0.17946 L-serine + 0.0030965 Siroheme + 0.0030965 sulfate + 0.0030965 Spermidine + 0.0030965 5,6,7,8-Tetrahydrofolate + 0.0030965 Thiamine diphosphate + 0.21107 L-threonine + 0.047202 L-tryptophan + 0.12068 L-tyrosine + 0.025011 Undecaprenyl diphosphate + 0.090832 UTP + 0.35223 L-valine + 0.0030965 Zinc => 0.025011 Peptidoglycan polymer (n-1 subunits) + 40 ADP + 0.0030965 apoprotein + Produced biomass + 0.0030965 Cobinamide + 0.0030965 5,6-Dimethylbenzimidazole + 40 proton + 39.9969 hydrogenphosphate + 0.48461 Diphosphate